Text mining of the figure suggests these Homo sapiens genes: IFNG, TLR4, MYD88, JAK1, JAK2, STAT1, CD14

Caption: Signaling and crosstalk. (A) Regulatory crosstalk is defined here as the signal transduction within a pathway being altered by a second pathway that affects the abundances or functions of signaling components. (B) Schematic of signaling crosstalk from IFNγ signaling to TLR4-NFκB signaling.
Paper: Signaling Crosstalk Mechanisms That May Fine-Tune Pathogen-Responsive NFκB. Adewunmi Adelaja, et al. Front Immunol. 2019;10:433. PMC6614373, F1
Pathway figure: Pathogen-Responsive NFKB
